Organism: Halalkalibacterium halodurans (strain ATCC BAA-125 / DSM 18197 / FERM 7344 / JCM 9153 / C-125) (Bacillus halodurans)

Sub-pathway: isopentenyl diphosphate from 1-deoxy-D-xylulose 5-phosphate
Step 1 of 6: 1-deoxy-D-xylulose 5-phosphate reductoisomerase, gene dxr (BH2421), UniProt Q9KA69, EC 1.1.1.267
  1-deoxy-D-xylulose 5-phosphate + NADPH + H(+) => 2-C-methyl-D-erythritol 4-phosphate + NADP(+) [RHEA:13717]
  Cofactors: Mg(2+), Mn(2+)
  Evidence for the pathway: by sequence model
Step 2 of 6: 2-C-methyl-D-erythritol 4-phosphate cytidylyltransferase, gene ispD (BH0107), UniProt Q9KGF8, EC 2.7.7.60
  2-C-methyl-D-erythritol 4-phosphate + CTP + H(+) = 4-CDP-2-C-methyl-D-erythritol + diphosphate [RHEA:13429]
  Function: Catalyzes the formation of 4-diphosphocytidyl-2-C-methyl-D-erythritol from CTP and 2-C-methyl-D-erythritol 4-phosphate (MEP).
  Evidence for the pathway: by sequence model
Step 3 of 6: 4-diphosphocytidyl-2-C-methyl-D-erythritol kinase, gene ispE (BH0061), UniProt Q9KGK0, EC 2.7.1.148
  4-CDP-2-C-methyl-D-erythritol + ATP = 4-CDP-2-C-methyl-D-erythritol 2-phosphate + ADP + H(+) [RHEA:18437]
  Function: Catalyzes the phosphorylation of the position 2 hydroxy group of 4-diphosphocytidyl-2C-methyl-D-erythritol.
  Evidence for the pathway: by sequence model
Step 4 of 6: 2-C-methyl-D-erythritol 2,4-cyclodiphosphate synthase, gene ispF (BH0108), UniProt Q9KGF7, EC 4.6.1.12
  4-CDP-2-C-methyl-D-erythritol 2-phosphate = 2-C-methyl-D-erythritol 2,4-cyclic diphosphate + CMP [RHEA:23864]
  Cofactors: a divalent metal cation
  Evidence for the pathway: by sequence model
Step 5 of 6: 4-hydroxy-3-methylbut-2-en-1-yl diphosphate synthase (flavodoxin), gene ispG (BH1401), UniProt Q9KD18, EC 1.17.7.3
  (2E)-4-hydroxy-3-methylbut-2-enyl diphosphate + oxidized [flavodoxin] + H2O + 2 H(+) = 2-C-methyl-D-erythritol 2,4-cyclic diphosphate + reduced [flavodoxin] [RHEA:43604]
  Cofactors: [4Fe-4S] cluster
  Evidence for the pathway: by sequence model
Step 6 of 6: 4-hydroxy-3-methylbut-2-enyl diphosphate reductase, gene ispH (BH1382), UniProt Q9KD37, EC 1.17.7.4
  isopentenyl diphosphate + 2 oxidized [2Fe-2S]-[ferredoxin] + H2O = (2E)-4-hydroxy-3-methylbut-2-enyl diphosphate + 2 reduced [2Fe-2S]-[ferredoxin] + 2 H(+) [RHEA:24488]
  dimethylallyl diphosphate + 2 oxidized [2Fe-2S]-[ferredoxin] + H2O = (2E)-4-hydroxy-3-methylbut-2-enyl diphosphate + 2 reduced [2Fe-2S]-[ferredoxin] + 2 H(+) [RHEA:24825]
  Cofactors: [4Fe-4S] cluster
  Evidence for the pathway: by sequence model

Pathway: isopentenyl diphosphate biosynthesis via DXP pathway (isoprenoid biosynthesis) in Halalkalibacterium halodurans (strain ATCC BAA-125 / DSM 18197 / FERM 7344 / JCM 9153 / C-125) (Bacillus halodurans).
